chromozym PL
organism not stated, Comparative Toxicogenomics Database, MeSH C034172

Interactions in context:
- SERPINA1 protein affects the metabolism of chromozym PL (PMID 6333300)
